# Neuraminidase (gene NA, UniProt P03484, HMDBP14371)

Organism: Influenza A virus (A/RI/5-/1957(H2N2))
EC: 3.2.1.18
Specific function: Catalyzes the removal of terminal sialic acid residues from viral and cellular glycoconjugates. Cleaves off the terminal sialic acids on the glycosylated HA during virus budding to facilitate virus release. Additionally helps virus spread through the circulation by further removing sialic acids from the cell surface. These cleavages prevent self-aggregation and ensure the efficient spread of the progeny virus from cell to cell. Otherwise, infection would be limited to one round of replication. Described as a receptor-destroying enzyme because it cleaves a terminal sialic acid from the cellular receptors. May facilitate viral invasion of the upper airways by cleaving the sialic acid moieties on the mucin of the airway epithelial cells. Likely to plays a role in the budding process through its association with lipid rafts during intracellular transport. May additionally display a raft-association independent effect on budding. Plays a role in the determination of host range restriction on replication and virulence. Sialidase activity in late endosome/lysosome traffic seems to enhance virus replication.
Domains: Neur (PF00064)

## Gene Ontology
Biological process: viral budding from plasma membrane; carbohydrate metabolic process
Cellular component: virion membrane; host cell plasma membrane; integral to membrane
Molecular function: exo-alpha-(2->8)-sialidase activity; exo-alpha-(2->6)-sialidase activity; exo-alpha-(2->3)-sialidase activity; metal ion binding

## References
PMID 16192481, PMID 15567494, PMID 15744059, PMID 6294624